IL-33 signalling pathways
IL-33 family members and asthma – bridging innate and adaptive immune responses. Clare M Lloyd. Curr Opin Immunol. ;22(6):800-806. PMC3380518, F1

IL-33 signalling pathways. IL-33 mediates its function by binding to a receptor complex comprising ST2 and IL-1 receptor accessory protein (IL-1RAP) leading to the recruitment of the myeloid differentiation primary-response protein 88 (MYD88) complex. Although the mechanism is unclear, the complex is thought to activate at least two independent pathways involving the mitogen activated protein kinase (MAPK) pathway as well as the phospholipase D (PLD)-sphingosine kinase (SPHK) pathway, ultimately leading to activation of MAP kinases and NFκB. SIGIRR acts as a negative regulator for signalling, and soluble ST can bind directly to IL-33 thus acting as a decoy receptor. Although biologically active IL-33 is generated passively by necrotic cells, caspase cleavage during apoptosis leads to inactivation.

Candidate Homo sapiens genes, from OCR of the figure and alias matching: IL33, ST2, SIGIRR, MYD88, IRAK1, IRAK4
Candidate Mus musculus genes, from OCR of the figure and alias matching: Ve, Sigirr, Myd88, Irak1, Irak4
